MNXR182959: Fatty acid,reduced-flaboprotein:oxygen oxidoreductase (RH-hydroxylating or -epoxidizing)

Reaction: Reduced flavoprotein (MNXM728241) + O2 (MNXM735438) + Fatty acid (MNXM739622) = alpha-Hydroxy fatty acid (MNXM728355) + Oxidized flavoprotein (MNXM729105) + H2O (WATER)
Not balanced or not checked.
Compounds:
- Reduced flavoprotein (MNXM728241; seedM:cpd12238)
- O2 (MNXM735438; chebi:15379), O2, charge 0, SMILES O=O
- Fatty acid (MNXM739622; seedM:cpd19000), CHO2*, charge 0, SMILES [*]C(=O)O[H]
- alpha-Hydroxy fatty acid (MNXM728355; seedM:cpd12660)
- Oxidized flavoprotein (MNXM729105; seedM:cpd12264)
- H2O (WATER; mnx:WATER), H2O, charge 0, SMILES [H]O[H]

The same reaction in each source database:
- ModelSEED rxn39445 (Fatty acid,reduced-flaboprotein:oxygen oxidoreductase (RH-hydroxylating or -epoxidizing)): O2 + Reduced flavoprotein + Fatty acid = H2O + Oxidized flavoprotein + alpha-Hydroxy fatty acid
